Type: peptide

Targets:
- Cav2.1 [Cacna1a] (channel blocker, antagonist, family selective; pIC50 8.2-9.2; rat; PMID 10938268)
- Cav2.2 [Cacna1b] (channel blocker, antagonist, family selective; pIC50 6.1-8.5; rat; PMID 1352986, 10938268, 8786437)

Ligand: ω-conotoxin MVIIC